Peptidoglycan biosynthesis in Methylorubrum extorquens (strain CM4 / NCIMB 13688) (Methylobacterium extorquens)

Class: Cell wall biogenesis

Member: D-alanine--D-alanine ligase, gene ddl (Mchl_3173), UniProt B7KSC6, EC 6.3.2.4
  2 D-alanine + ATP = D-alanyl-D-alanine + ADP + phosphate + H(+) [RHEA:11224]
  Cofactors: Mg(2+), Mn(2+)
  Location: Cytoplasm
  Function: Cell wall formation.
  Evidence for the pathway: by sequence model
Member: Phospho-N-acetylmuramoyl-pentapeptide-transferase, gene mraY (Mchl_5099), UniProt B7KU72, EC 2.7.8.13
  UDP-N-acetyl-alpha-D-muramoyl-L-alanyl-gamma-D-glutamyl-meso-2,6-diaminopimeloyl-D-alanyl-D-alanine + di-trans,octa-cis-undecaprenyl phosphate = di-trans,octa-cis-undecaprenyl diphospho-N-acetyl-alpha-D-muramoyl-L-alanyl-D-glutamyl-meso-2,6-diaminopimeloyl-D-alanyl-D-alanine + UMP [RHEA:28386]
  Cofactors: Mg(2+)
  Location: Cell inner membrane; Multi-pass membrane protein
  Evidence for the pathway: by sequence model
Member: UDP-N-acetylglucosamine 1-carboxyvinyltransferase, gene murA (Mchl_2264), UniProt B7KYA2, EC 2.5.1.7
  phosphoenolpyruvate + UDP-N-acetyl-alpha-D-glucosamine = UDP-N-acetyl-3-O-(1-carboxyvinyl)-alpha-D-glucosamine + phosphate [RHEA:18681]
  Location: Cytoplasm
  Evidence for the pathway: by sequence model
Member: UDP-N-acetylenolpyruvoylglucosamine reductase, gene murB (Mchl_3172), UniProt B7KSC5, EC 1.3.1.98
  UDP-N-acetyl-alpha-D-muramate + NADP(+) = UDP-N-acetyl-3-O-(1-carboxyvinyl)-alpha-D-glucosamine + NADPH + H(+) [RHEA:12248]
  Cofactors: FAD
  Location: Cytoplasm
  Function: Cell wall formation.
  Evidence for the pathway: by sequence model
Member: UDP-N-acetylmuramate--L-alanine ligase, gene murC (Mchl_3169), UniProt B7KSC2, EC 6.3.2.8
  UDP-N-acetyl-alpha-D-muramate + L-alanine + ATP = UDP-N-acetyl-alpha-D-muramoyl-L-alanine + ADP + phosphate + H(+) [RHEA:23372]
  Location: Cytoplasm
  Evidence for the pathway: by sequence model
Member: UDP-N-acetylglucosamine--N-acetylmuramyl-(pentapeptide) pyrophosphoryl-undecaprenol N-acetylglucosamine transferase, gene murG (Mchl_3168), UniProt B7KSC1, EC 2.4.1.227
  di-trans,octa-cis-undecaprenyl diphospho-N-acetyl-alpha-D-muramoyl-L-alanyl-D-glutamyl-meso-2,6-diaminopimeloyl-D-alanyl-D-alanine + UDP-N-acetyl-alpha-D-glucosamine = di-trans,octa-cis-undecaprenyl diphospho-[N-acetyl-alpha-D-glucosaminyl-(1->4)]-N-acetyl-alpha-D-muramoyl-L-alanyl-D-glutamyl-meso-2,6-diaminopimeloyl-D-alanyl-D-alanine + UDP + H(+) [RHEA:31227]
  Location: Cell inner membrane; Peripheral membrane protein; Cytoplasmic side
  Evidence for the pathway: by sequence model
